MNXR186833: reaction in the MetaNetX namespace

Reaction: (9Z,12Z,15Z)-octadecatrienoate (MNXM1108303) + Reduced flavin (MNXM728242) + O2 (MNXM735438) = Flavin (MNXM729101) + 15(16)-EpODE (MNXM9702) + H2O (WATER)
Not balanced or not checked.
Compounds:
- (9Z,12Z,15Z)-octadecatrienoate (MNXM1108303; chebi:32387), C18H29O2, charge -1, SMILES CC/C=C\C/C=C\C/C=C\CCCCCCCC(=O)[O-]
- Reduced flavin (MNXM728242; seedM:cpd21035), C12H11N4O2*, charge 0, SMILES [*]N1C2=CC(C)=C(C)C=C2NC2C(=O)NC(=O)N=C21
- O2 (MNXM735438; chebi:15379), O2, charge 0, SMILES O=O
- Flavin (MNXM729101; seedM:cpd11630), C12H9N4O2*, charge 0, SMILES [*]N1C2=CC(C)=C(C)C=C2N=C2C(=O)NC(=O)N=C21
- 15(16)-EpODE (MNXM9702; chebi:88460), C18H30O3, charge 0, SMILES CCC1OC1C/C=C\C/C=C\CCCCCCCC(=O)O
- H2O (WATER; mnx:WATER), H2O, charge 0, SMILES [H]O[H]

The same reaction in each source database:
- ModelSEED rxn46363: O2 + Linolenate + Reduced flavin = H2O + H+ + Flavin + 15,16-epoxyoctadeca-9,12-dienoate
